tRNA (guanine(46)-N(7))-methyltransferase
Rhea reaction RHEA:42708 (part 2 of 3)

- Ectopseudomonas mendocina (strain ymp) (Pseudomonas mendocina): trmB, tRNA (guanine-N(7)-)-methyltransferase (A4XZZ7; by sequence model)
- Edwardsiella ictaluri (strain 93-146): trmB, tRNA (guanine-N(7)-)-methyltransferase (C5BCF2; by sequence model)
- Ehrlichia sennetsu (strain ATCC VR-367 / Miyayama) (Neorickettsia sennetsu): trmB, tRNA (guanine-N(7)-)-methyltransferase (Q2GCL0; by sequence model)
- Enterococcus faecalis (strain ATCC 700802 / V583): trmB, tRNA (guanine-N(7)-)-methyltransferase (P59719; by sequence model)
- Eremothecium gossypii (strain ATCC 10895 / CBS 109.51 / FGSC 9923 / NRRL Y-1056) (Yeast) (Ashbya gossypii): TRM8, tRNA (guanine-N(7)-)-methyltransferase (Q74ZK8; by sequence model)
- Erythrobacter litoralis (strain HTCC2594): trmB, tRNA (guanine-N(7)-)-methyltransferase (Q2N5V5; by sequence model)
- Escherichia coli (strain ATCC 8739 / DSM 1576 / NBRC 3972 / NCIMB 8545 / WDCM 00012 / Crooks): trmB, tRNA (guanine-N(7)-)-methyltransferase (B1IT47; by sequence model)
- Escherichia coli (strain UTI89 / UPEC): trmB, tRNA (guanine-N(7)-)-methyltransferase (Q1R766; by sequence model)
- Escherichia coli O139:H28 (strain E24377A / ETEC): trmB, tRNA (guanine-N(7)-)-methyltransferase (A7ZR85; by sequence model)
- Escherichia coli O157:H7: trmB, tRNA (guanine-N(7)-)-methyltransferase (P0A8I6; by sequence model)
- Escherichia coli O1:K1 / APEC: trmB, tRNA (guanine-N(7)-)-methyltransferase (A1AFE6; by sequence model)
- Escherichia coli O6:H1 (strain CFT073 / ATCC 700928 / UPEC): trmB, tRNA (guanine-N(7)-)-methyltransferase (Q8FE22; by sequence model)
- Escherichia coli O6:K15:H31 (strain 536 / UPEC): trmB, tRNA (guanine-N(7)-)-methyltransferase (Q0TDP1; by sequence model)
- Escherichia coli O9:H4 (strain HS): trmB, tRNA (guanine-N(7)-)-methyltransferase (A8A4A3; by sequence model)
- Exiguobacterium artemiae (strain DSM 17290 / CCUG 55495 / CIP 109462 / JCM 13490 / 255-15) (Exiguobacterium sibiricum): trmB, tRNA (guanine-N(7)-)-methyltransferase (B1YKF9; by sequence model)
- Exiguobacterium sp. (strain ATCC BAA-1283 / AT1b): trmB, tRNA (guanine-N(7)-)-methyltransferase (C4L4Q4; by sequence model)
- Francisella philomiragia subsp. philomiragia (strain ATCC 25017 / CCUG 19701 / FSC 153 / O#319-036): trmB, tRNA (guanine-N(7)-)-methyltransferase (B0TXQ5; by sequence model)
- Francisella tularensis subsp. holarctica (strain FTNF002-00 / FTA): trmB, tRNA (guanine-N(7)-)-methyltransferase (A7NAY4; by sequence model)
- Francisella tularensis subsp. holarctica (strain OSU18): trmB, tRNA (guanine-N(7)-)-methyltransferase (Q0BMU5; by sequence model)
- Francisella tularensis subsp. novicida (strain ATCC 15482 / CCUG 33449 / U112): trmB, tRNA (guanine-N(7)-)-methyltransferase (A0Q7Q5; by sequence model)
- Fusobacterium nucleatum subsp. nucleatum (strain ATCC 25586 / DSM 15643 / BCRC 10681 / CIP 101130 / JCM 8532 / KCTC 2640 / LMG 13131 / VPI 4355): trmB, Bifunctional glycosyltransferase/methyltransferase (Q8R6G8)
- Geobacillus kaustophilus (strain HTA426): trmB, tRNA (guanine-N(7)-)-methyltransferase (Q5KW28; by sequence model)
- Geobacillus sp. (strain WCH70): trmB, tRNA (guanine-N(7)-)-methyltransferase (C5D6C2; by sequence model)
- Geobacillus thermodenitrificans (strain NG80-2): trmB, tRNA (guanine-N(7)-)-methyltransferase (A4IRW9; by sequence model)
- Geobacter metallireducens (strain ATCC 53774 / DSM 7210 / GS-15): trmB, tRNA (guanine-N(7)-)-methyltransferase (Q39R75; by sequence model)
- Geobacter sulfurreducens (strain ATCC 51573 / DSM 12127 / PCA): trmB, tRNA (guanine-N(7)-)-methyltransferase (Q74FT5; by sequence model)
- Granulibacter bethesdensis (strain ATCC BAA-1260 / CGDNIH1): trmB, tRNA (guanine-N(7)-)-methyltransferase (Q0BPF6; by sequence model)
- Haemophilus ducreyi (strain 35000HP / ATCC 700724): trmB, tRNA (guanine-N(7)-)-methyltransferase (Q7VN18; by sequence model)
- Haemophilus influenzae (strain 86-028NP): trmB, tRNA (guanine-N(7)-)-methyltransferase (Q4QNK0; by sequence model)
- Haemophilus influenzae (strain ATCC 51907 / DSM 11121 / KW20 / Rd): trmB, tRNA (guanine-N(7)-)-methyltransferase (P44648; by sequence model)
- Haemophilus influenzae (strain PittEE): trmB, tRNA (guanine-N(7)-)-methyltransferase (A5UAE5; by sequence model)
- Haemophilus influenzae (strain PittGG): trmB, tRNA (guanine-N(7)-)-methyltransferase (A5UGF0; by sequence model)
- Hahella chejuensis (strain KCTC 2396): trmB, tRNA (guanine-N(7)-)-methyltransferase (Q2S8L4; by sequence model)
- Halalkalibacterium halodurans (strain ATCC BAA-125 / DSM 18197 / FERM 7344 / JCM 9153 / C-125) (Bacillus halodurans): trmB, tRNA (guanine-N(7)-)-methyltransferase (Q9K7U8; by sequence model)
- Halorhodospira halophila (strain DSM 244 / SL1) (Ectothiorhodospira halophila (strain DSM 244 / SL1)): trmB, tRNA (guanine-N(7)-)-methyltransferase (A1WZP9; by sequence model)
- Helicobacter acinonychis (strain Sheeba): trmB, tRNA (guanine-N(7)-)-methyltransferase (Q17Y01; by sequence model)
- Helicobacter hepaticus (strain ATCC 51449 / 3B1): trmB, tRNA (guanine-N(7)-)-methyltransferase (Q7VI24; by sequence model)
- Helicobacter pylori (strain ATCC 700392 / 26695) (Campylobacter pylori): trmB, tRNA (guanine-N(7)-)-methyltransferase (O25443; by sequence model)
- Helicobacter pylori (strain HPAG1): trmB, tRNA (guanine-N(7)-)-methyltransferase (Q1CTC3; by sequence model)
- Helicobacter pylori (strain J99 / ATCC 700824) (Campylobacter pylori J99): trmB, tRNA (guanine-N(7)-)-methyltransferase (Q9ZL96; by sequence model)
- Histophilus somni (strain 129Pt) (Haemophilus somnus): trmB, tRNA (guanine-N(7)-)-methyltransferase (Q0I516; by sequence model)
- Histophilus somni (strain 2336) (Haemophilus somnus): trmB, tRNA (guanine-N(7)-)-methyltransferase (B0UWE3; by sequence model)
- Hydrogenovibrio crunogenus (strain DSM 25203 / XCL-2) (Thiomicrospira crunogena): trmB, tRNA (guanine-N(7)-)-methyltransferase (Q31JF8; by sequence model)
- Hyphomonas neptunium (strain ATCC 15444): trmB, tRNA (guanine-N(7)-)-methyltransferase (Q0C600; by sequence model)
- Idiomarina loihiensis (strain ATCC BAA-735 / DSM 15497 / L2-TR): trmB, tRNA (guanine-N(7)-)-methyltransferase (Q5QY61; by sequence model)
- Jannaschia sp. (strain CCS1): trmB, tRNA (guanine-N(7)-)-methyltransferase (Q28UI8; by sequence model)
- Klebsiella pneumoniae subsp. pneumoniae (strain ATCC 700721 / MGH 78578): trmB, tRNA (guanine-N(7)-)-methyltransferase (A6TDW8; by sequence model)
- Kluyveromyces lactis (strain ATCC 8585 / CBS 2359 / DSM 70799 / NBRC 1267 / NRRL Y-1140 / WM37) (Yeast) (Candida sphaerica): TRM8, tRNA (guanine-N(7)-)-methyltransferase (Q6CY47; by sequence model)
- Lachnoclostridium phytofermentans (strain ATCC 700394 / DSM 18823 / ISDg) (Clostridium phytofermentans): trmB, tRNA (guanine-N(7)-)-methyltransferase (A9KLV5; by sequence model)
- Lacticaseibacillus casei (strain BL23) (Lactobacillus casei): trmB, tRNA (guanine-N(7)-)-methyltransferase (B3WF63; by sequence model)
- Lacticaseibacillus paracasei (strain ATCC 334 / BCRC 17002 / CCUG 31169 / CIP 107868 / KCTC 3260 / NRRL B-441) (Lactobacillus paracasei): trmB, tRNA (guanine-N(7)-)-methyltransferase (Q037Y3; by sequence model)
- Lactiplantibacillus plantarum (strain ATCC BAA-793 / NCIMB 8826 / WCFS1) (Lactobacillus plantarum): trmB, tRNA (guanine-N(7)-)-methyltransferase (Q88WZ9; by sequence model)
- Lactobacillus acidophilus (strain ATCC 700396 / NCK56 / N2 / NCFM): trmB, tRNA (guanine-N(7)-)-methyltransferase (Q5FIS5; by sequence model)
- Lactobacillus delbrueckii subsp. bulgaricus (strain ATCC 11842 / DSM 20081 / BCRC 10696 / JCM 1002 / NBRC 13953 / NCIMB 11778 / NCTC 12712 / WDCM 00102 / Lb 14): trmB, tRNA (guanine-N(7)-)-methyltransferase (Q1G997; by sequence model)
- Lactobacillus delbrueckii subsp. bulgaricus (strain ATCC BAA-365 / Lb-18): trmB, tRNA (guanine-N(7)-)-methyltransferase (Q049E6; by sequence model)
- Lactobacillus gasseri (strain ATCC 33323 / DSM 20243 / BCRC 14619 / CIP 102991 / JCM 1131 / KCTC 3163 / NCIMB 11718 / NCTC 13722 / AM63): trmB, tRNA (guanine-N(7)-)-methyltransferase (Q041S2; by sequence model)
- Lactobacillus helveticus (strain DPC 4571): trmB, tRNA (guanine-N(7)-)-methyltransferase (A8YWH0; by sequence model)
- Lactobacillus johnsonii (strain CNCM I-12250 / La1 / NCC 533): trmB, tRNA (guanine-N(7)-)-methyltransferase (Q74I98; by sequence model)
- Lactococcus lactis subsp. cremoris (strain MG1363): trmB, tRNA (guanine-N(7)-)-methyltransferase (A2RM55; by sequence model)
- Lactococcus lactis subsp. cremoris (strain SK11): trmB, tRNA (guanine-N(7)-)-methyltransferase (Q030M2; by sequence model)
- Lactococcus lactis subsp. lactis (strain IL1403) (Streptococcus lactis): trmB, tRNA (guanine-N(7)-)-methyltransferase (Q9CHI2; by sequence model)
- Latilactobacillus sakei subsp. sakei (strain 23K) (Lactobacillus sakei subsp. sakei): trmB, tRNA (guanine-N(7)-)-methyltransferase (Q38XZ3; by sequence model)
- Legionella pneumophila (strain Corby): trmB, tRNA (guanine-N(7)-)-methyltransferase (A5IHB4; by sequence model)
- Legionella pneumophila (strain Lens): trmB, tRNA (guanine-N(7)-)-methyltransferase (Q5WZ61; by sequence model)
- Legionella pneumophila (strain Paris): trmB, tRNA (guanine-N(7)-)-methyltransferase (Q5X7R0; by sequence model)
- Legionella pneumophila subsp. pneumophila (strain Philadelphia 1 / ATCC 33152 / DSM 7513): trmB, tRNA (guanine-N(7)-)-methyltransferase (Q5ZY91; by sequence model)
- Leifsonia xyli subsp. xyli (strain CTCB07): trmB, tRNA (guanine-N(7)-)-methyltransferase (Q6AFR0; by sequence model)
- Leptospira borgpetersenii serovar Hardjo-bovis (strain JB197): trmB, tRNA (guanine-N(7)-)-methyltransferase (Q04W54; by sequence model)
- Leptospira borgpetersenii serovar Hardjo-bovis (strain L550): trmB, tRNA (guanine-N(7)-)-methyltransferase (Q04XB2; by sequence model)
- Leptospira interrogans serogroup Icterohaemorrhagiae serovar Lai (strain 56601): trmB, tRNA (guanine-N(7)-)-methyltransferase (Q8F9Q1; by sequence model)
- Leptospira interrogans serogroup Icterohaemorrhagiae serovar copenhageni (strain Fiocruz L1-130): trmB, tRNA (guanine-N(7)-)-methyltransferase (Q72W15; by sequence model)
- Leuconostoc citreum (strain KM20): trmB, tRNA (guanine-N(7)-)-methyltransferase (B1MZE7; by sequence model)
- Leuconostoc mesenteroides subsp. mesenteroides (strain ATCC 8293 / DSM 20343 / BCRC 11652 / CCM 1803 / JCM 6124 / NCDO 523 / NBRC 100496 / NCIMB 8023 / NCTC 12954 / NRRL B-1118 / 37Y): trmB, tRNA (guanine-N(7)-)-methyltransferase (Q03WU9; by sequence model)
- Levilactobacillus brevis (strain ATCC 367 / BCRC 12310 / CIP 105137 / JCM 1170 / LMG 11437 / NCIMB 947 / NCTC 947) (Lactobacillus brevis): trmB, tRNA (guanine-N(7)-)-methyltransferase (Q03QE7; by sequence model)
- Ligilactobacillus salivarius (strain UCC118) (Lactobacillus salivarius): trmB, tRNA (guanine-N(7)-)-methyltransferase (Q1WUP5; by sequence model)
- Limosilactobacillus fermentum (strain NBRC 3956 / LMG 18251) (Lactobacillus fermentum): trmB, tRNA (guanine-N(7)-)-methyltransferase (B2GDC8; by sequence model)
- Limosilactobacillus reuteri (strain DSM 20016) (Lactobacillus reuteri): trmB, tRNA (guanine-N(7)-)-methyltransferase (A5VKZ3; by sequence model)
- Limosilactobacillus reuteri subsp. reuteri (strain JCM 1112) (Lactobacillus reuteri): trmB, tRNA (guanine-N(7)-)-methyltransferase (B2G8C8; by sequence model)
- Listeria innocua serovar 6a (strain ATCC BAA-680 / CLIP 11262): trmB, tRNA (guanine-N(7)-)-methyltransferase (Q92B94; by sequence model)
- Listeria monocytogenes serotype 4a (strain HCC23): trmB, tRNA (guanine-N(7)-)-methyltransferase (B8DHC7; by sequence model)
- Listeria monocytogenes serotype 4b (strain F2365): trmB, tRNA (guanine-N(7)-)-methyltransferase (Q71Z52; by sequence model)
- Listeria monocytogenes serovar 1/2a (strain ATCC BAA-679 / EGD-e): trmB, tRNA (guanine-N(7)-)-methyltransferase (Q8Y6R8; by sequence model)
- Listeria welshimeri serovar 6b (strain ATCC 35897 / DSM 20650 / CCUG 15529 / CIP 8149 / NCTC 11857 / SLCC 5334 / V8): trmB, tRNA (guanine-N(7)-)-methyltransferase (A0AJ67; by sequence model)
- Lodderomyces elongisporus (strain ATCC 11503 / CBS 2605 / JCM 1781 / NBRC 1676 / NRRL YB-4239) (Yeast) (Saccharomyces elongisporus): TRM8, tRNA (guanine-N(7)-)-methyltransferase (A5E7T4; by sequence model)
- Lysinibacillus sphaericus (strain C3-41): trmB, tRNA (guanine-N(7)-)-methyltransferase (B1HXA1; by sequence model)
- Macrococcoides caseolyticum (strain JCSC5402) (Macrococcus caseolyticus): trmB, tRNA (guanine-N(7)-)-methyltransferase (B9E7G7; by sequence model)
- Magnetococcus marinus (strain ATCC BAA-1437 / JCM 17883 / MC-1): trmB, tRNA (guanine-N(7)-)-methyltransferase (A0L4N8; by sequence model)
- Malacoplasma penetrans (strain HF-2) (Mycoplasma penetrans): trmB, tRNA (guanine-N(7)-)-methyltransferase (Q8EWB6; by sequence model)
- Mannheimia succiniciproducens (strain KCTC 0769BP / MBEL55E): trmB, tRNA (guanine-N(7)-)-methyltransferase (Q65VT5; by sequence model)
- Maricaulis maris (strain MCS10) (Caulobacter maris): trmB, tRNA (guanine-N(7)-)-methyltransferase (Q0AK73; by sequence model)
- Marinobacter nauticus (strain ATCC 700491 / DSM 11845 / VT8) (Marinobacter aquaeolei): trmB, tRNA (guanine-N(7)-)-methyltransferase (A1TY08; by sequence model)
- Mesomycoplasma hyopneumoniae (strain 232) (Mycoplasma hyopneumoniae): trmB, tRNA (guanine-N(7)-)-methyltransferase (Q600J2; by sequence model)
- Mesomycoplasma hyopneumoniae (strain 7448) (Mycoplasma hyopneumoniae): trmB, tRNA (guanine-N(7)-)-methyltransferase (Q4A7Q7; by sequence model)
- Mesomycoplasma hyopneumoniae (strain J / ATCC 25934 / NCTC 10110) (Mycoplasma hyopneumoniae): trmB, tRNA (guanine-N(7)-)-methyltransferase (Q4A9M3; by sequence model)
- Mesoplasma florum (strain ATCC 33453 / NBRC 100688 / NCTC 11704 / L1) (Acholeplasma florum): trmB, tRNA (guanine-N(7)-)-methyltransferase (Q6F1P8; by sequence model)
- Mesorhizobium japonicum (strain LMG 29417 / CECT 9101 / MAFF 303099) (Mesorhizobium loti (strain MAFF 303099)): trmB, tRNA (guanine-N(7)-)-methyltransferase (Q98BJ3; by sequence model)
- Metamycoplasma hominis (strain ATCC 23114 / DSM 25592 / NBRC 14850 / NCTC 10111 / PG21) (Mycoplasma hominis): trmB, tRNA (guanine-N(7)-)-methyltransferase (Q9F411; by sequence model)
- Methylibium petroleiphilum (strain ATCC BAA-1232 / LMG 22953 / PM1): trmB, tRNA (guanine-N(7)-)-methyltransferase (A2SJR5)
- Methylobacillus flagellatus (strain ATCC 51484 / DSM 6875 / VKM B-1610 / KT): trmB, tRNA (guanine-N(7)-)-methyltransferase (Q1H4T5; by sequence model)
- Methylococcus capsulatus (strain ATCC 33009 / NCIMB 11132 / Bath): trmB, tRNA (guanine-N(7)-)-methyltransferase (Q608G0; by sequence model)
- Meyerozyma guilliermondii (strain ATCC 6260 / CBS 566 / DSM 6381 / JCM 1539 / NBRC 10279 / NRRL Y-324) (Yeast) (Candida guilliermondii): TRM8, tRNA (guanine-N(7)-)-methyltransferase (A5DC23; by sequence model)
- Microcystis aeruginosa (strain NIES-843 / IAM M-2473): trmB, tRNA (guanine-N(7)-)-methyltransferase (B0JUK5; by sequence model)
- Mus musculus (Mouse): Mettl1, tRNA (guanine-N(7)-)-methyltransferase (Q9Z120; by sequence model)
- Mycobacterium avium (strain 104): trmB, tRNA (guanine-N(7)-)-methyltransferase (A0QME9; by sequence model)
- Mycobacterium bovis (strain ATCC BAA-935 / AF2122/97): trmB, tRNA (guanine-N(7)-)-methyltransferase (P67499; by sequence model)
- Mycobacterium bovis (strain BCG / Pasteur 1173P2): trmB, tRNA (guanine-N(7)-)-methyltransferase (A1KF28; by sequence model)
- Mycobacterium bovis (strain BCG / Tokyo 172 / ATCC 35737 / TMC 1019): trmB, tRNA (guanine-N(7)-)-methyltransferase (C1AJN3; by sequence model)
- Mycobacterium leprae (strain Br4923): trmB, tRNA (guanine-N(7)-)-methyltransferase (B8ZTI4; by sequence model)
- Mycobacterium leprae (strain TN): trmB, tRNA (guanine-N(7)-)-methyltransferase (Q9CCZ9; by sequence model)
- Mycobacterium sp. (strain KMS): trmB, tRNA (guanine-N(7)-)-methyltransferase (A1U992; by sequence model)
- Mycobacterium sp. (strain MCS): trmB, tRNA (guanine-N(7)-)-methyltransferase (Q1BFP0; by sequence model)
- Mycobacterium tuberculosis (strain ATCC 25177 / H37Ra): trmB, tRNA (guanine-N(7)-)-methyltransferase (A5TYT3; by sequence model)
- Mycobacterium tuberculosis (strain ATCC 25618 / H37Rv): trmB, tRNA (guanine-N(7)-)-methyltransferase (P9WFY9; by sequence model)
- Mycobacterium tuberculosis (strain CDC 1551 / Oshkosh): trmB, tRNA (guanine-N(7)-)-methyltransferase (P9WFY8; by sequence model)
- Mycobacterium ulcerans (strain Agy99): trmB, tRNA (guanine-N(7)-)-methyltransferase (A0PMW8; by sequence model)
- Mycolicibacterium gilvum (strain PYR-GCK) (Mycobacterium gilvum (strain PYR-GCK)): trmB, tRNA (guanine-N(7)-)-methyltransferase (A4T3S4; by sequence model)
- Mycolicibacterium paratuberculosis (strain ATCC BAA-968 / K-10) (Mycobacterium paratuberculosis): trmB, tRNA (guanine-N(7)-)-methyltransferase (Q73TS5; by sequence model)
- Mycolicibacterium vanbaalenii (strain DSM 7251 / JCM 13017 / BCRC 16820 / KCTC 9966 / NRRL B-24157 / PYR-1) (Mycobacterium vanbaalenii): trmB, tRNA (guanine-N(7)-)-methyltransferase (A1T1J8; by sequence model)
- Mycoplasma capricolum subsp. capricolum (strain California kid / ATCC 27343 / NCTC 10154): trmB, tRNA (guanine-N(7)-)-methyltransferase (Q2SRA2; by sequence model)
- Mycoplasma mobile (strain ATCC 43663 / 163K / NCTC 11711) (Mesomycoplasma mobile): trmB, tRNA (guanine-N(7)-)-methyltransferase (Q6KHE8; by sequence model)
- Mycoplasma mycoides subsp. mycoides SC (strain CCUG 32753 / NCTC 10114 / PG1): trmB, tRNA (guanine-N(7)-)-methyltransferase (Q6MU75; by sequence model)
- Mycoplasmoides gallisepticum (strain R(low / passage 15 / clone 2)) (Mycoplasma gallisepticum): trmB, tRNA (guanine-N(7)-)-methyltransferase (Q7NBG2; by sequence model)
- Mycoplasmoides genitalium (strain ATCC 33530 / DSM 19775 / NCTC 10195 / G37) (Mycoplasma genitalium): trmB, tRNA (guanine-N(7)-)-methyltransferase (P47589; by sequence model)
- Mycoplasmoides pneumoniae (strain ATCC 29342 / M129 / Subtype 1) (Mycoplasma pneumoniae): trmB, tRNA (guanine-N(7)-)-methyltransferase (P75256; by sequence model)
- Mycoplasmopsis agalactiae (strain NCTC 10123 / CIP 59.7 / PG2) (Mycoplasma agalactiae): trmB, tRNA (guanine-N(7)-)-methyltransferase (A5IZB9; by sequence model)
- Mycoplasmopsis pulmonis (strain UAB CTIP) (Mycoplasma pulmonis): trmB, tRNA (guanine-N(7)-)-methyltransferase (Q98R44; by sequence model)
- Mycoplasmopsis synoviae (strain 53) (Mycoplasma synoviae): trmB, tRNA (guanine-N(7)-)-methyltransferase (Q4A6T7; by sequence model)
- Myxococcus xanthus (strain DK1622): trmB, tRNA (guanine-N(7)-)-methyltransferase (Q1D096; by sequence model)
- Neisseria gonorrhoeae (strain ATCC 700825 / FA 1090): trmB, tRNA (guanine-N(7)-)-methyltransferase (Q5F929; by sequence model)
- Neisseria gonorrhoeae (strain NCCP11945): trmB, tRNA (guanine-N(7)-)-methyltransferase (B4RMI6; by sequence model)
- Neisseria meningitidis serogroup A / serotype 4A (strain DSM 15465 / Z2491): trmB, tRNA (guanine-N(7)-)-methyltransferase (Q9JU19; by sequence model)
- Neisseria meningitidis serogroup B (strain ATCC BAA-335 / MC58): trmB, tRNA (guanine-N(7)-)-methyltransferase (Q9JZ24; by sequence model)
- Neisseria meningitidis serogroup C (strain 053442): trmB, tRNA (guanine-N(7)-)-methyltransferase (A9LZQ8; by sequence model)
- Neisseria meningitidis serogroup C / serotype 2a (strain ATCC 700532 / DSM 15464 / FAM18): trmB, tRNA (guanine-N(7)-)-methyltransferase (A1KUF5; by sequence model)
- Neurospora crassa (strain ATCC 24698 / 74-OR23-1A / CBS 708.71 / DSM 1257 / FGSC 987): trm8, tRNA (guanine-N(7)-)-methyltransferase (Q7RZC1; by sequence model)
- Nitrobacter hamburgensis (strain DSM 10229 / NCIMB 13809 / X14): trmB, tRNA (guanine-N(7)-)-methyltransferase (Q1QS68; by sequence model)
- Nitrobacter winogradskyi (strain ATCC 25391 / DSM 10237 / CIP 104748 / NCIMB 11846 / Nb-255): trmB, tRNA (guanine-N(7)-)-methyltransferase (Q3SWQ3; by sequence model)
- Nitrosococcus oceani (strain ATCC 19707 / BCRC 17464 / JCM 30415 / NCIMB 11848 / C-107): trmB, tRNA (guanine-N(7)-)-methyltransferase (Q3JCB2; by sequence model)
- Nitrosomonas europaea (strain ATCC 19718 / CIP 103999 / KCTC 2705 / NBRC 14298): trmB, tRNA (guanine-N(7)-)-methyltransferase (P59720; by sequence model)
- Nitrosomonas eutropha (strain DSM 101675 / C91 / Nm57): trmB, tRNA (guanine-N(7)-)-methyltransferase (Q0AJ68; by sequence model)
- Nitrosospira multiformis (strain ATCC 25196 / NCIMB 11849 / C 71): trmB, tRNA (guanine-N(7)-)-methyltransferase (Q2YCZ3; by sequence model)
- Nocardia farcinica (strain IFM 10152): trmB, tRNA (guanine-N(7)-)-methyltransferase (Q5YNA5; by sequence model)
- Nocardioides sp. (strain ATCC BAA-499 / JS614): trmB, tRNA (guanine-N(7)-)-methyltransferase (A1SNN2; by sequence model)
- Nostoc sp. (strain PCC 7120 / SAG 25.82 / UTEX 2576): trmB, tRNA (guanine-N(7)-)-methyltransferase (Q8YVX4; by sequence model)
- Novosphingobium aromaticivorans (strain ATCC 700278 / DSM 12444 / CCUG 56034 / CIP 105152 / NBRC 16084 / F199): trmB, tRNA (guanine-N(7)-)-methyltransferase (Q2GBM0; by sequence model)
- Oceanobacillus iheyensis (strain DSM 14371 / CIP 107618 / JCM 11309 / KCTC 3954 / HTE831): trmB, tRNA (guanine-N(7)-)-methyltransferase (Q8EP25; by sequence model)
- Oenococcus oeni (strain ATCC BAA-331 / PSU-1): trmB, tRNA (guanine-N(7)-)-methyltransferase (Q04EH7; by sequence model)
- Oryza sativa subsp. indica (Rice): OsI_22311, tRNA (guanine-N(7)-)-methyltransferase (A2YB34; by sequence model)
- Oryza sativa subsp. japonica (Rice): Os06g0236900, tRNA (guanine-N(7)-)-methyltransferase (Q67V78; by sequence model)
- Paenarthrobacter aurescens (strain TC1): trmB, tRNA (guanine-N(7)-)-methyltransferase (A1RAI8; by sequence model)
- Paraburkholderia xenovorans (strain LB400): trmB, tRNA (guanine-N(7)-)-methyltransferase (Q13V14; by sequence model)
- Paracidovorax citrulli (strain AAC00-1) (Acidovorax citrulli): trmB, tRNA (guanine-N(7)-)-methyltransferase (A1TRL2; by sequence model)
- Paracoccus denitrificans (strain Pd 1222): trmB, tRNA (guanine-N(7)-)-methyltransferase (A1B475; by sequence model)
- Paramagnetospirillum magneticum (strain ATCC 700264 / AMB-1) (Magnetospirillum magneticum): trmB, tRNA (guanine-N(7)-)-methyltransferase (Q2VYQ1; by sequence model)
- Parastagonospora nodorum (strain SN15 / ATCC MYA-4574 / FGSC 10173) (Glume blotch fungus) (Phaeosphaeria nodorum): TRM8, tRNA (guanine-N(7)-)-methyltransferase (Q0TZT0; by sequence model)
- Parasynechococcus marenigrum (strain WH8102): trmB, tRNA (guanine-N(7)-)-methyltransferase (Q7U9H3; by sequence model)
- Pasteurella multocida (strain Pm70): trmB, tRNA (guanine-N(7)-)-methyltransferase (Q9CLC2; by sequence model)
- Pectobacterium atrosepticum (strain SCRI 1043 / ATCC BAA-672) (Erwinia carotovora subsp. atroseptica): trmB, tRNA (guanine-N(7)-)-methyltransferase (Q6D8J7; by sequence model)
- Pediococcus pentosaceus (strain ATCC 25745 / CCUG 21536 / LMG 10740 / 183-1w): trmB, tRNA (guanine-N(7)-)-methyltransferase (Q03GC9; by sequence model)
- Photobacterium profundum (strain SS9): trmB, tRNA (guanine-N(7)-)-methyltransferase (Q6LML0; by sequence model)
- Photorhabdus laumondii subsp. laumondii (strain DSM 15139 / CIP 105565 / TT01) (Photorhabdus luminescens subsp. laumondii): trmB, tRNA (guanine-N(7)-)-methyltransferase (Q7N7H9; by sequence model)
- Podospora anserina (strain S / ATCC MYA-4624 / DSM 980 / FGSC 10383) (Pleurage anserina): TRM8, tRNA (guanine-N(7)-)-methyltransferase (B2AR91; by sequence model)
- Polaromonas naphthalenivorans (strain CJ2): trmB, tRNA (guanine-N(7)-)-methyltransferase (A1VRF7; by sequence model)
- Polaromonas sp. (strain JS666 / ATCC BAA-500): trmB, tRNA (guanine-N(7)-)-methyltransferase (Q129H3; by sequence model)
- Porphyromonas gingivalis (strain ATCC BAA-308 / W83): trmB, tRNA (guanine-N(7)-)-methyltransferase (Q7MVS9; by sequence model)
- Prochlorococcus marinus (strain AS9601): trmB, tRNA (guanine-N(7)-)-methyltransferase (A2BP39; by sequence model)
- Prochlorococcus marinus (strain MIT 9215): trmB, tRNA (guanine-N(7)-)-methyltransferase (A8G2P9; by sequence model)
- Prochlorococcus marinus (strain MIT 9303): trmB, tRNA (guanine-N(7)-)-methyltransferase (A2CCG0; by sequence model)
- Prochlorococcus marinus (strain MIT 9312): trmB, tRNA (guanine-N(7)-)-methyltransferase (Q31CU2; by sequence model)
- Prochlorococcus marinus (strain MIT 9313): trmB, tRNA (guanine-N(7)-)-methyltransferase (Q7V4W7; by sequence model)
- Prochlorococcus marinus (strain MIT 9515): trmB, tRNA (guanine-N(7)-)-methyltransferase (A2BUM1; by sequence model)
- Prochlorococcus marinus (strain NATL1A): trmB, tRNA (guanine-N(7)-)-methyltransferase (A2C073; by sequence model)
- Prochlorococcus marinus (strain NATL2A): trmB, tRNA (guanine-N(7)-)-methyltransferase (Q46HD3; by sequence model)
- Prochlorococcus marinus (strain SARG / CCMP1375 / SS120): trmB, tRNA (guanine-N(7)-)-methyltransferase (Q7VDU8; by sequence model)
- Prochlorococcus marinus subsp. pastoris (strain CCMP1986 / NIES-2087 / MED4): trmB, tRNA (guanine-N(7)-)-methyltransferase (Q7V350; by sequence model)
- Protochlamydia amoebophila (strain UWE25): trmB, tRNA (guanine-N(7)-)-methyltransferase (Q6MBP0; by sequence model)
- Pseudoalteromonas atlantica (strain T6c / ATCC BAA-1087): trmB, tRNA (guanine-N(7)-)-methyltransferase (Q15ZS8; by sequence model)
- Pseudoalteromonas translucida (strain TAC 125): trmB, tRNA (guanine-N(7)-)-methyltransferase (Q3ILJ1; by sequence model)
- Pseudomonas aeruginosa (strain ATCC 15692 / DSM 22644 / CIP 104116 / JCM 14847 / LMG 12228 / 1C / PRS 101 / PAO1): trmB, tRNA (guanine-N(7)-)-methyltransferase (Q9I6B3; by sequence model)
- Pseudomonas aeruginosa (strain UCBPP-PA14): trmB, tRNA (guanine-N(7)-)-methyltransferase (Q02U31; by sequence model)
- Pseudomonas entomophila (strain DSM 28517 / CCUG 61470 / CECT 7985 / L48): trmB, tRNA (guanine-N(7)-)-methyltransferase (Q1IGD2; by sequence model)
